Reaction: H2O + SITSAVLQSGFRKMA <-> SGFRKMA + SITSAVLQ (SABIO-RK)

SARS coronavirus: SARS coronavirus main proteinase (EC 3.4.22.69), 1a (P0C6U8), rep (P0C6X7), rep (P0C6X7), 1a (P0C6U8). Source: Synthesis, crystal structure, structure- activity relationships, and antiviral activity of a potent SARS coronavirus 3CL protease inhibitor (PMID 16884309).
  - H2O + SITSAVLQSGFRKMA => SITSAVLQ + SGFRKMA; inhibited by 4-[2-(2-Benzyloxycarbonylamino-3-methyl-butyrylamino)-4-methyl-pentanoylamino]-5-(2-oxo-pyrrolidin-3-yl)-pent-2-enoic acid ethyl ester; rate law Inhibition; recombinant; pH 7.5, 25 °C; Ki(4-[2-(2-Benzyloxycarbonylamino-3-methyl-butyrylamino)-4-methyl-pentanoylamino]-5-(2-oxo-pyrrolidin-3-yl)-pent-2-enoic acid ethyl ester) 6.6e-07 M, concentration(unknown compound) 7.5e-08 M
SARS coronavirus: SARS coronavirus main proteinase (EC 3.4.22.69), 1a (P0C6U8), rep (P0C6X7), rep (P0C6X7), 1a (P0C6U8). Source: Steady-state and pre-steady-state kinetic evaluation of severe acute respiratory syndrome coronavirus (SARS-CoV) 3CLpro cysteine protease: development of an ion-pair model for catalysis (PMID 18237196).
  - H2O + SITSAVLQSGFRKMA => SGFRKMA + SITSAVLQ; recombinant; pH 7.5, 25 °C; kcat 8.5 ± 0.36 s^-1, Km(SITSAVLQSGFRKMA) 0.0006 ± 6e-05 M, concentration(unknown compound) 2e-07 M, kcat/Km(SITSAVLQSGFRKMA) 1.4e+04 ± 1800 M^-1 s^-1
SARS coronavirus: SARS coronavirus main proteinase (EC 3.4.22.69), rep (P0C6X7), 1a (P0C6U8), rep (P0C6X7), 1a (P0C6U8). Source: Synthesis, crystal structure, structure- activity relationships, and antiviral activity of a potent SARS coronavirus 3CL protease inhibitor (PMID 16884309).
  - SITSAVLQSGFRKMA + H2O => SITSAVLQ + SGFRKMA; inhibited by Benzyl N-[(2S)-1-[[(2S)-3-cyclohexyl-1-oxo-1-[[(2S)-1-oxo-3-(2-oxopyrrolidin-3-yl)propan-2-yl]amino]propan-2-yl]amino]-3-[(2-methylpropan-2-yl)oxy]-1-oxobutan-2-yl]carbamate; rate law Inhibition; recombinant; pH 7.5, 25 °C; Ki(Benzyl N-[(2S)-1-[[(2S)-3-cyclohexyl-1-oxo-1-[[(2S)-1-oxo-3-(2-oxopyrrolidin-3-yl)propan-2-yl]amino]propan-2-yl]amino]-3-[(2-methylpropan-2-yl)oxy]-1-oxobutan-2-yl]carbamate) 5.3e-08 M, concentration(unknown compound) 7.5e-08 M
  - H2O + SITSAVLQSGFRKMA => SGFRKMA + SITSAVLQ; inhibited by 4-[2-(2-Benzyloxycarbonylamino-3-methyl-butyrylamino)-3-phenyl-propionylamino]-5-(2-oxo-pyrrolidin-3-yl)-pent-2-enoic acid ethyl ester; rate law Inhibition; recombinant; pH 7.5, 25 °C; Ki(4-[2-(2-Benzyloxycarbonylamino-3-methyl-butyrylamino)-3-phenyl-propionylamino]-5-(2-oxo-pyrrolidin-3-yl)-pent-2-enoic acid ethyl ester) 2.26e-06 M, concentration(unknown compound) 7.5e-08 M
  - SITSAVLQSGFRKMA + H2O => SITSAVLQ + SGFRKMA; inhibited by 4-[2-(2-Benzyloxycarbonylamino-3-tert-butoxy-butyrylamino)-4-methyl-pentanoylamino]-5-(2-oxo-pyrrolidin-3-yl)-pent-2-enoic acid ethyl ester; rate law Inhibition; recombinant; pH 7.5, 25 °C; concentration(unknown compound) 7.5e-08 M, Ki(4-[2-(2-Benzyloxycarbonylamino-3-tert-butoxy-butyrylamino)-4-methyl-pentanoylamino]-5-(2-oxo-pyrrolidin-3-yl)-pent-2-enoic acid ethyl ester) 5.8e-08 M